ELAVL1
Type: protein
Organism: Homo sapiens
Identifier: Q15717
Protein name: ELAV-like protein 1

Curated causal relations that act on it:
- CHEK2 (Serine/threonine-protein kinase Chk2) up-regulates the activity of ELAVL1 by phosphorylation at Ser100 (VSYARPSsEVIKDAN).
  Evidence (PMID 21745814; Homo sapiens): Taken together, these findings indicate that phosphorylation at residue S100 by Chk2 enhances HuR-binding to the occludin mRNA, while phosphorylation at S88 and T118 reduces this interaction; these modifications in turn regulate occludin translation.
- MAPK14 (Mitogen-activated protein kinase 14) up-regulates ELAVL1 by phosphorylation at Thr118 (SGLPRTMtQKDVEDM).
  Evidence (PMID 19528229; Homo sapiens): P38 mapk phosphorylates the mrna binding protein hur on thr118, which results in cytoplasmic accumulation of hur and its enhanced binding to the p21cip1 mrna.
- MAPKAPK2 (MAP kinase-activated protein kinase 2) up-regulates ELAVL1 by phosphorylation.
  Evidence (PMID 20626350; Homo sapiens): Mk2 and mk3 participate in the control of gene expression mostly at the post-transcriptional level, by phosphorylating the are-binding proteins ttp and hur, and by regulating eef2k
- PRKCD (Protein kinase C delta type) up-regulates ELAVL1 by phosphorylation at Ser221 (QAQRFRFsPMGVDHM), Ser318 (GDKILQVsFKTNKSH).
  Evidence (PMID 20086103; Homo sapiens): Tandem phosphorylation of serines 221 and 318 by protein kinase cdelta coordinates mrna binding and nucleocytoplasmic shuttling of hurstabilization of mrna by the ubiquitous rna binding protein human antigen r (hur), a member of the embryonic lethal abnormal vision (elav) protein family, requires canonical binding to au-rich element (are)-bearing target mrna and export of nuclear hur-mrna complexes to the cytoplasm. In human mesangial cells (hmc) both processes are induced by angiotensin ii (angii) via protein kinase cdelta (pkcdelta)-triggered serine phosphorylation of hur.
- CDK1 (Cyclin-dependent kinase 1) down-regulates the activity of ELAVL1 by phosphorylation at Ser202 (LLSQLYHsPARRFGG).
  Evidence (PMID 22936947; Homo sapiens): Cdk1 inhibition promoted a cytoplasmic accumulation of HuR, while a predominately nuclear localization of HuR was observed under conditions of high Cdk1 activity. Kim et al. further showed that Cdk1-dependent Ser-202 phosphorylation of HuR was essential for 14-3-3θ binding to HuR.
- CHEK2 (Serine/threonine-protein kinase Chk2) down-regulates the activity of ELAVL1 by phosphorylation at Ser88 (LNGLRLQsKTIKVSY), Thr118 (SGLPRTMtQKDVEDM).
  Evidence (PMID 21745814; Homo sapiens): Given the fact that Chk2 phosphorylates HuR at residues S88, S100 and T118 and that each individual phosphorylation site by Chk2 plays a distinct role in regulating HuR- binding to different target mRNAs (22,42), we further tested HuR mutants with alanine substitutions at each of the Chk2 phosphorylation sites.
  Evidence (PMID 21745814; Homo sapiens): Given the fact that Chk2 phosphorylates HuR at residues S88, S100 and T118 and that each individual phosphorylation site by Chk2 plays a distinct role in regulating HuR- binding to different target mRNAs, we further tested HuR mutants with alanine substitutions at each of the Chk2 phosphorylation sites.
- CHUK (Inhibitor of nuclear factor kappa-B kinase subunit alpha) destabilizes ELAVL1 by phosphorylation at Ser304 (EAAMAIAsLNGYRLG).
  Evidence (PMID 23115237; Homo sapiens, LNCaP cell): Furthermore, mutational analysis indicates that IKKα-dependent phosphorylation at Ser-304 is crucial to the binding of HuR to β-TrCP1. Mechanistically, this HuR degradation pathway differs from that reported for heat shock and hypoxia, which underlies the complexity in the regulation of HuR turnover under different stress stimuli.
- MAPK15 (Mitogen-activated protein kinase 15) down-regulates the activity of ELAVL1 by phosphorylation.
  Evidence (PMID 26595526; Homo sapiens): ERK8 phosphorylates HuR to prevent its binding to PDCD4 mRNA A. ERK8 or control siRNA was transfected into HeLa cells for 48 h followed by treatment of cells with 0.5 mM H2O2 or PBS for 1 h. Cells were fixed and immunofluorescence was performed to monitor HuR localization.